spi1b (ZFIN:ZDB-GENE-980526-164)
Organism: Danio rerio
Type: Gene Ontology causal activity model

Annotated activities:
- spi1b acts causally upstream of or within myeloid cell differentiation [PMID 19275935]
- spi1b acts causally upstream of or within macrophage differentiation [PMID 17656667]
- spi1b acts causally upstream of or within positive regulation of gene expression [PMID 19275935]
- spi1b acts causally upstream of or within negative regulation of neutrophil differentiation [PMID 22493295]
- spi1b acts causally upstream of or within erythrocyte development [PMID 19139076]
- spi1b acts causally upstream of or within negative regulation of erythrocyte differentiation [PMID 15621533]
- spi1b acts causally upstream of or within neutrophil differentiation [PMID 17881499]
- spi1b has protein binding; input foxo3b [PMID 24445282]
- spi1b has sequence-specific DNA binding; input lyz [PMID 19275935]